A human disease entry

Genes:
  BLM (BLM RecQ like helicase)

Pathways:
  Homologous recombination (hsa03440)
  Fanconi anemia pathway (hsa03460)

Networks:
  Double-strand break repair (nt06506)

The disease described above: Bloom syndrome
KEGG disease H01346
Also called: MGRISCE1
Category: Congenital malformation

Bloom syndrome is a rare autosomal recessive genetic disorder due to mutation in BLM (RecQ protein-like 3). This disease is characterized by severe growth deficiency, an erythematous and photosensitive facial rash, dysmorphic features such as microcephaly and malar hypoplasia, immunodeficiency and a high predisposition to various types of cancer. The function of BLM as a helicase and its role during the regulation of homologous recombination (HR) is well characterized. Recently, the role of BLM as a DNA damage sensor has been revealed.

Parent group:
  Immunodeficiency associated with DNA repair defects
  Disorders of adaptive immunity
  Primary immunodeficiency disease
  Defects in RecQ helicases
  Microcephaly, growth restriction, and increased sister chromatid exchange

Classification:
  Human diseases in ICD-11 classification > 04 Diseases of the immune system > Primary immunodeficiencies > 4A01  Primary immunodeficiencies due to disorders of adaptive immunity
  Pathway-based classification of diseases > Replication and repair > nt06506  Double-strand break repair

Comment:
  Disorder of DNA repair system

Cross-references:
  ICD-11: 4A01.31
  MeSH: D001816
  OMIM: 210900

References:
  Manthei KA and Keck JL. The BLM dissolvasome in DNA replication and repair. Cell Mol Life Sci 70:4067-84 (2013) doi:10.1007/s00018-013-1325-1
  Tikoo S and Sengupta S. Time to bloom. Genome Integr 1:14 (2010) doi:10.1186/2041-9414-1-14
  Kikuchi K et al. Bloom DNA helicase facilitates homologous recombination between diverged homologous sequences. J Biol Chem 284:26360-7 (2009) doi:10.1074/jbc.M109.029348
  Renes JS et al. Bloom syndrome in short children born small for gestational age: a challenging diagnosis. J Clin Endocrinol Metab 98:3932-8 (2013) doi:10.1210/jc.2013-2491
